MNXR206599: reaction in the MetaNetX namespace

Reaction: cis,cis-tetradeca-5,8-dienoyl-CoA (MNXM1364054) + O2 (MNXM735438) = trans-2-cis,cis-5,8-tetradecatrienoyl-CoA (MNXM1560318) + 4 H(+) (MNXM1) + H2O2 (MNXM732620)
Mass and charge balanced.
Compounds:
- cis,cis-tetradeca-5,8-dienoyl-CoA (MNXM1364054; chebi:70713), C35H58N7O17P3S, charge 0, SMILES CCCCC/C=C\C/C=C\CCCC(=O)SCCNC(=O)CCNC(=O)[C@H](O)C(C)(C)COP(=O)(O)OP(=O)(O)OC[C@H]1O[C@@H](N2C=NC3=C2N=CN=C3N)[C@H](O)[C@@H]1OP(=O)(O)O
- O2 (MNXM735438; chebi:15379), O2, charge 0, SMILES O=O
- trans-2-cis,cis-5,8-tetradecatrienoyl-CoA (MNXM1560318; vmhM:CE2432), C35H52N7O17P3S, charge -4, SMILES CCCCC/C=C/C/C=C/C/C=C/C(=O)SCCN=C([O-])CCN=C([O-])[C@@H](O)C(C)(C)COP(=O)(O)OP(=O)(O)OC[C@@H]1O[C@H](N2C=NC3=C(N)N=CN=C32)[C@@H](O)[C@H]1OP(=O)([O-])[O-]
- H(+) (MNXM1; mnx:PROTON), H, charge 1, SMILES [H+]
- H2O2 (MNXM732620; chebi:16240), H2O2, charge 0, SMILES [H]OO[H]

The same reaction in each source database:
- VMH RE2998M: O2 + cis,cis-myristo-5,8-dienoyl-CoA => Hydrogen peroxide + trans-2-cis,cis-5,8-tetradecatrienoyl-CoA
